Estradiol (part 5 of 36)
Homo sapiens, Comparative Toxicogenomics Database, MeSH D004958

- [Estradiol co-treated with TGFB1 protein] results in increased expression of ARID3A mRNA (PMID 30165855)
- ARID5A protein inhibits the reaction [Estradiol results in increased activity of ESR1 protein] (PMID 15941852)
- EGF protein inhibits the reaction [Estradiol results in decreased expression of ARID5B mRNA] (PMID 24758408)
- [Estradiol co-treated with TGFB1 protein] results in decreased expression of ARID5B mRNA (PMID 30165855)
- [Estradiol co-treated with Progesterone] results in decreased expression of ARL4C mRNA (PMID 20660070)
- [Estradiol co-treated with TGFB1 protein] results in increased expression of ARL4C mRNA (PMID 30165855)
- [Estradiol co-treated with TGFB1 protein] results in increased expression of ARMC9 mRNA (PMID 30165855)
- [Estradiol co-treated with TGFB1 protein] results in increased expression of ARMCX2 mRNA (PMID 30165855)
- [Estradiol co-treated with TGFB1 protein] results in increased expression of ARMH4 mRNA (PMID 30165855)
- ARNT gene mutant form inhibits the reaction [Tetrachlorodibenzodioxin promotes the reaction [Estradiol results in decreased expression of ESR1 protein]] (PMID 24299737)
- ARNT protein affects the reaction [Estradiol results in increased expression of CTSD mRNA] (PMID 22235307)
- ARNT protein affects the reaction [Estradiol results in increased expression of TFF1 mRNA] (PMID 22235307)
- ARNT protein affects the susceptibility to Estradiol (PMID 22235307)
- Estradiol promotes the reaction [ARNT protein binds to CYP1B1 promoter] (PMID 24299737)
- Estradiol promotes the reaction [ARNT protein binds to HSPB8 promoter] (PMID 22071320)
- Estradiol promotes the reaction [ARNT protein binds to TFF1 promoter] (PMID 22071320, 22235307, 24299737)
- Estradiol promotes the reaction [Tetrachlorodibenzodioxin promotes the reaction [ARNT protein binds to CYP1A1 promoter]] (PMID 16675542)
- Estradiol promotes the reaction [Tetrachlorodibenzodioxin promotes the reaction [ARNT protein binds to CYP1B1 promoter]] (PMID 24299737)
- Estradiol promotes the reaction [Tetrachlorodibenzodioxin promotes the reaction [ARNT protein binds to TFF1 promoter]] (PMID 22235307, 24299737)
- Tetrachlorodibenzodioxin promotes the reaction [Estradiol promotes the reaction [ARNT protein binds to CYP1B1 promoter]] (PMID 24299737)
- Tetrachlorodibenzodioxin promotes the reaction [Estradiol promotes the reaction [ARNT protein binds to TFF1 promoter]] (PMID 24299737)
- [Estradiol co-treated with Progesterone] results in increased expression of ARPIN mRNA (PMID 21453500)
- [Estradiol co-treated with TGFB1 protein] results in decreased expression of ARRB2 mRNA (PMID 30165855)
- [Estradiol co-treated with TGFB1 protein] results in decreased expression of ARRDC1 mRNA (PMID 30165855)
- [Estradiol co-treated with TGFB1 protein] results in increased expression of ARSI mRNA (PMID 30165855)
- [Estradiol co-treated with Progesterone] results in increased expression of ART3 mRNA (PMID 20660070)
- [Progesterone co-treated with Estradiol] results in increased expression of ART3 mRNA (PMID 17404688)
- ARTN protein inhibits the reaction [Fulvestrant inhibits the reaction [Estradiol results in increased expression of BCL2 protein]] (PMID 20305694)
- ARTN protein inhibits the reaction [Tamoxifen inhibits the reaction [Estradiol results in increased expression of BCL2 protein]] (PMID 20305694)
- [Estradiol co-treated with EGF protein] results in increased expression of ARTN mRNA (PMID 24758408)
- Fulvestrant inhibits the reaction [Estradiol results in increased expression of ARTN mRNA] (PMID 20305694)
- Tamoxifen inhibits the reaction [[Estradiol co-treated with EGF protein] results in increased expression of ARTN mRNA] (PMID 24758408)
- Tamoxifen inhibits the reaction [Estradiol results in increased expression of ARTN mRNA] (PMID 20305694)
- YC137 inhibits the reaction [ARTN protein inhibits the reaction [Fulvestrant inhibits the reaction [Estradiol results in increased expression of BCL2 protein]]] (PMID 20305694)
- YC137 inhibits the reaction [ARTN protein inhibits the reaction [Tamoxifen inhibits the reaction [Estradiol results in increased expression of BCL2 protein]]] (PMID 20305694)
- [Estradiol co-treated with TGFB1 protein] results in decreased expression of ARVCF mRNA (PMID 30165855)
- [Estradiol co-treated with TGFB1 protein] results in increased expression of ASAP1 mRNA (PMID 30165855)
- [Estradiol binds to ESR2 protein] which results in decreased expression of ASAP2 mRNA (PMID 20404318)
- [Estradiol co-treated with Progesterone] results in decreased expression of ASAP2 mRNA (PMID 20660070)
- [Estradiol co-treated with TGFB1 protein] results in increased expression of ASAP2 mRNA (PMID 30165855)
- [Estradiol binds to ESR2 protein] which results in increased expression of ASB13 mRNA (PMID 20404318)
- [Estradiol binds to ESR2 protein] which results in increased expression of ASCL1 mRNA (PMID 20404318)
- [Estradiol co-treated with Tetrachlorodibenzodioxin] results in decreased expression of ASCL1 mRNA (PMID 19619570)
- EGF protein inhibits the reaction [Estradiol results in increased expression of ASCL2 mRNA] (PMID 24758408)
- [Estradiol co-treated with TGFB1 protein] results in decreased expression of ASCL2 mRNA (PMID 30165855)
- [Estradiol co-treated with TGFB1 protein] results in increased expression of ASL mRNA (PMID 30165855)
- [Estradiol co-treated with TGFB1 protein] results in decreased expression of ASNS mRNA (PMID 30165855)
- [Estradiol co-treated with Progesterone] results in decreased expression of ASPH mRNA (PMID 20660070)
- [Estradiol co-treated with Tetrachlorodibenzodioxin] results in decreased expression of ASPH mRNA (PMID 19619570)
- [Estradiol co-treated with TGFB1 protein] results in increased expression of ASPHD1 mRNA (PMID 30165855)
- [Estradiol co-treated with Progesterone] results in decreased expression of ASPHD2 mRNA (PMID 20660070)
- [Estradiol co-treated with TGFB1 protein] results in increased expression of ASPHD2 mRNA (PMID 30165855)
- [Estradiol co-treated with Progesterone] results in decreased expression of ASPN mRNA (PMID 20660070)
- [Progesterone co-treated with Estradiol] results in increased expression of ASRGL1 mRNA (PMID 17404688)
- [Estradiol co-treated with TGFB1 protein] results in decreased expression of ASS1 mRNA (PMID 30165855)
- [Estradiol co-treated with Progesterone] results in increased expression of ATAD2 mRNA (PMID 20660070)
- [Progesterone co-treated with Estradiol] results in increased expression of ATAD2 mRNA (PMID 17404688)
- [Estradiol co-treated with TGFB1 protein] results in decreased expression of ATAD3C mRNA (PMID 30165855)
- [Estradiol co-treated with TGFB1 protein] results in decreased expression of ATOH8 mRNA (PMID 30165855)
- [Estradiol co-treated with TGFB1 protein] results in increased expression of ATOSB mRNA (PMID 30165855)
- [Estradiol co-treated with Progesterone] results in increased expression of ATP10A mRNA (PMID 20660070)
- [Estradiol co-treated with Bucladesine co-treated with Medroxyprogesterone Acetate] results in increased expression of ATP11A mRNA (PMID 20823114)
- EGF protein inhibits the reaction [Estradiol results in decreased expression of ATP1B1 mRNA] (PMID 24758408)
- ESR1 protein affects the reaction [Estradiol results in decreased expression of ATP2A3 mRNA] (PMID 15223131)
- [Estradiol co-treated with Tetrachlorodibenzodioxin] results in increased expression of ATP2A3 mRNA (PMID 19619570)
- EGF protein inhibits the reaction [Estradiol results in decreased expression of ATP2B1 mRNA] (PMID 24758408)
- [Estradiol co-treated with Bucladesine co-treated with Medroxyprogesterone Acetate] results in decreased expression of ATP2B1 mRNA (PMID 20823114)
- [Estradiol co-treated with TGFB1 protein] results in decreased expression of ATP2C2 mRNA (PMID 30165855)
- Estradiol promotes the reaction [ATP4A protein binds to ESR1 protein] (PMID 27156127)
- 3,3'-diindolylmethane inhibits the reaction [Estradiol results in increased expression of ATP5F1A mRNA] (PMID 11179685)
- Tetrachlorodibenzodioxin inhibits the reaction [Estradiol results in increased expression of ATP5F1A mRNA] (PMID 11179685)
- [Estradiol co-treated with Bucladesine co-treated with Medroxyprogesterone Acetate] results in increased expression of ATP6V0C mRNA (PMID 20823114)
- [Estradiol co-treated with TGFB1 protein] results in decreased expression of ATP6V0E2 mRNA (PMID 30165855)
- [Estradiol co-treated with Norethindrone Acetate] results in increased expression of ATP6V1A mRNA (PMID 22217510)
- [Progesterone co-treated with Estradiol] results in increased expression of ATP6V1A mRNA (PMID 17404688)
- [Estradiol co-treated with TGFB1 protein] results in decreased expression of ATP6V1B1 mRNA (PMID 30165855)
- [Estradiol binds to ESR2 protein] which results in increased expression of ATP6V1C2 mRNA (PMID 20404318)
- [Estradiol co-treated with Progesterone] results in increased expression of ATP7B mRNA (PMID 20660070)
- [Estradiol co-treated with Tetrachlorodibenzodioxin] results in increased expression of ATP8A1 mRNA (PMID 19619570)
- [Estradiol co-treated with TGFB1 protein] results in decreased expression of ATP8A1 mRNA (PMID 30165855)
- [Estradiol co-treated with Progesterone] results in decreased expression of ATP8A2 mRNA (PMID 20660070)
- [Estradiol co-treated with TGFB1 protein] results in increased expression of ATP8A2 mRNA (PMID 30165855)
- [Estradiol co-treated with Progesterone] results in decreased expression of ATP8B1 mRNA (PMID 20660070)
- [Estradiol co-treated with TGFB1 protein] results in decreased expression of ATP8B1 mRNA (PMID 30165855)
- [Estradiol co-treated with TGFB1 protein] results in increased expression of ATP8B3 mRNA (PMID 30165855)
- Estradiol promotes the reaction [ESR2 protein affects the expression of ATP8B3 mRNA] (PMID 20404318)
- [Estradiol co-treated with Tetrachlorodibenzodioxin] results in decreased expression of ATRNL1 mRNA (PMID 19619570)
- EGF protein inhibits the reaction [Estradiol results in decreased expression of ATXN1 mRNA] (PMID 24758408)
- [Estradiol co-treated with Tetrachlorodibenzodioxin] results in increased expression of ATXN1 mRNA (PMID 19619570)
- [Estradiol co-treated with TGFB1 protein] results in increased expression of ATXN1 mRNA (PMID 30165855)
- [Arsenic co-treated with Estradiol] results in increased expression of AURKA mRNA (PMID 33047385)
- Fulvestrant inhibits the reaction [Estradiol results in increased expression of AURKB mRNA] (PMID 31646340)
- [Estradiol co-treated with TGFB1 protein] results in increased expression of AVEN mRNA (PMID 30165855)
- [Estradiol co-treated with Progesterone] results in increased expression of AVPI1 mRNA (PMID 20660070)
- [Estradiol co-treated with TGFB1 protein] results in decreased expression of AVPI1 mRNA (PMID 30165855)
- EGF protein inhibits the reaction [Estradiol results in decreased expression of AXIN2 mRNA] (PMID 24758408)
- [Estradiol co-treated with Progesterone] results in decreased expression of AXIN2 mRNA (PMID 20660070)
- [Estradiol co-treated with TGFB1 protein] results in increased expression of AZIN2 mRNA (PMID 30165855)
- [Estradiol co-treated with TGFB1 protein] results in increased expression of B3GALT5 mRNA (PMID 30165855)
- [Estradiol co-treated with TGFB1 protein] results in increased expression of B3GLCT mRNA (PMID 30165855)
- [Estradiol binds to ESR2 protein] which results in increased expression of B3GNT6 mRNA (PMID 20404318)
- [Estradiol co-treated with TGFB1 protein] results in increased expression of B3GNT8 mRNA (PMID 30165855)
- [Estradiol co-treated with TGFB1 protein] results in increased expression of B4GALNT1 mRNA (PMID 30165855)
- [Estradiol co-treated with Progesterone] results in decreased expression of BAALC mRNA (PMID 20660070)
- [Arsenic co-treated with Estradiol] results in decreased expression of BACH1 mRNA (PMID 33047385)
- [Estradiol co-treated with TGFB1 protein] results in increased expression of BACH2 mRNA (PMID 30165855)
- EGF protein promotes the reaction [Estradiol results in increased expression of BAG2 mRNA] (PMID 24758408)
- [Estradiol co-treated with Progesterone] results in increased expression of BAG5 mRNA (PMID 20660070)
- [Estradiol co-treated with Progesterone] results in increased expression of BAIAP2 mRNA (PMID 20660070)
- [Estradiol co-treated with Tetrachlorodibenzodioxin] results in increased expression of BAMBI mRNA (PMID 19619570)
- [Estradiol co-treated with TGFB1 protein] results in decreased expression of BARX2 mRNA (PMID 30165855)
- [Estradiol co-treated with Norethindrone Acetate] results in increased expression of BASP1 mRNA (PMID 22217510)
- 2-(1H-indazol-4-yl)-6-(4-methanesulfonylpiperazin-1-ylmethyl)-4-morpholin-4-ylthieno(3,2-d)pyrimidine inhibits the reaction [Estradiol results in decreased expression of BAX protein] (PMID 33484789)
- allyl sulfide inhibits the reaction [Estradiol results in decreased expression of BAX protein] (PMID 34724321)
- ESR1 protein alternative form promotes the reaction [allyl sulfide inhibits the reaction [Estradiol results in decreased expression of BAX protein]] (PMID 34724321)
- ESR1 protein alternative form promotes the reaction [MK 2206 inhibits the reaction [Estradiol results in decreased expression of BAX protein]] (PMID 34724321)
- ESR1 protein alternative form promotes the reaction [RTKI cpd inhibits the reaction [Estradiol results in decreased expression of BAX protein]] (PMID 34724321)
- Estradiol inhibits the reaction [amyloid beta-protein (1-42) results in increased expression of BAX protein] (PMID 34318539)
- Estradiol inhibits the reaction [Hexachlorocyclohexane results in decreased expression of BAX protein] (PMID 18174961)
- Estradiol inhibits the reaction [Hydrogen Peroxide results in increased expression of BAX mRNA] (PMID 36567042)
- [Fulvestrant co-treated with 2-(1H-indazol-4-yl)-6-(4-methanesulfonylpiperazin-1-ylmethyl)-4-morpholin-4-ylthieno(3,2-d)pyrimidine] inhibits the reaction [Estradiol results in decreased expression of BAX protein] (PMID 33484789)
- Fulvestrant inhibits the reaction [Estradiol results in decreased expression of BAX protein] (PMID 15870704, 33484789)
- Hexachlorocyclohexane inhibits the reaction [Estradiol results in decreased expression of BAX protein] (PMID 18174961)
- MK 2206 inhibits the reaction [Estradiol results in decreased expression of BAX protein] (PMID 34724321)
- RTKI cpd inhibits the reaction [Estradiol results in decreased expression of BAX protein] (PMID 34724321)
- TXNIP protein inhibits the reaction [Estradiol inhibits the reaction [amyloid beta-protein (1-42) results in increased expression of BAX protein]] (PMID 34318539)
- Estradiol inhibits the reaction [Benzo(a)pyrene results in increased expression of BBC3 protein] (PMID 24954032)
- Estradiol inhibits the reaction [dibenzo(a,l)pyrene affects the expression of BBC3 protein] (PMID 24954032)
- Okadaic Acid inhibits the reaction [Estradiol inhibits the reaction [Benzo(a)pyrene results in increased expression of BBC3 protein]] (PMID 24954032)
- [Estradiol co-treated with TGFB1 protein] results in decreased expression of BBLN mRNA (PMID 30165855)
- [Estradiol co-treated with TGFB1 protein] results in decreased expression of BBOX1 mRNA (PMID 30165855)
- [Estradiol co-treated with Tetrachlorodibenzodioxin] results in increased expression of BCAM mRNA (PMID 19619570)
- [Estradiol co-treated with TGFB1 protein] results in decreased expression of BCAM mRNA (PMID 30165855)
- Fulvestrant inhibits the reaction [Estradiol results in decreased expression of BCAR1 mRNA] (PMID 31646340)
- [Estradiol co-treated with Progesterone] results in decreased expression of BCAR3 mRNA (PMID 20660070)
- [Raloxifene Hydrochloride co-treated with Estradiol] results in increased expression of BCAS1 mRNA (PMID 21185374)
- [Estradiol co-treated with Bucladesine co-treated with Medroxyprogesterone Acetate] results in decreased expression of BCAT1 mRNA (PMID 20823114)
- [Estradiol co-treated with Progesterone] results in increased expression of BCAT1 mRNA (PMID 20660070)
- [Estradiol co-treated with Progesterone] results in increased expression of BCAT2 mRNA (PMID 20660070)
- [Estradiol co-treated with TGFB1 protein] results in decreased expression of BCAT2 mRNA (PMID 30165855)
- [Estradiol co-treated with Bucladesine co-treated with Medroxyprogesterone Acetate] results in increased expression of BCKDK mRNA (PMID 20823114)
- [Estradiol co-treated with Progesterone] results in decreased expression of BCL11A mRNA (PMID 20660070)
- allyl sulfide inhibits the reaction [Estradiol results in increased expression of BCL2 protein] (PMID 34724321)
- Benzo(a)pyrene inhibits the reaction [Estradiol results in increased expression of BCL2 protein] (PMID 18174961)
- Decitabine inhibits the reaction [Estradiol affects the expression of BCL2 mRNA] (PMID 22082530)
- dibenzoylmethane inhibits the reaction [Estradiol results in increased expression of BCL2 mRNA] (PMID 16051634)
- EGF protein inhibits the reaction [Estradiol results in increased expression of BCL2 mRNA] (PMID 24758408)
- ESR1 protein affects the reaction [Estradiol results in increased expression of BCL2 mRNA] (PMID 19264808)
- ESR1 protein affects the reaction [Estradiol results in increased expression of BCL2 protein] (PMID 19264808)
- ESR1 protein alternative form promotes the reaction [allyl sulfide inhibits the reaction [Estradiol results in increased expression of BCL2 protein]] (PMID 34724321)
- ESR1 protein alternative form promotes the reaction [MK 2206 inhibits the reaction [Estradiol results in increased expression of BCL2 protein]] (PMID 34724321)
- ESR1 protein alternative form promotes the reaction [RTKI cpd inhibits the reaction [Estradiol results in increased expression of BCL2 protein]] (PMID 34724321)
- ESR2 protein affects the reaction [Estradiol results in increased expression of BCL2 mRNA] (PMID 19264808)
- Estradiol inhibits the reaction [amyloid beta-protein (1-42) results in decreased expression of BCL2 protein] (PMID 34318539)
- [Estradiol results in increased activity of ESR1 protein] which results in increased expression of BCL2 mRNA (PMID 22403704)
- [Estradiol results in increased expression of BCL2 mRNA] which results in increased susceptibility to Cisplatin (PMID 28323900)
- [Estradiol results in increased expression of BCL2 mRNA] which results in increased susceptibility to Doxorubicin (PMID 28323900)
- Ethidium inhibits the reaction [Estradiol results in increased expression of BCL2 mRNA] (PMID 15897899)
- ethyl 2-amino-6-bromo-4-(1-cyano-2-ethoxy-2-oxoethyl)-4H-chromene-3-carboxylate inhibits the reaction [Estradiol results in increased expression of BCL2 protein] (PMID 19796866)
- [Fulvestrant co-treated with 2-(1H-indazol-4-yl)-6-(4-methanesulfonylpiperazin-1-ylmethyl)-4-morpholin-4-ylthieno(3,2-d)pyrimidine] inhibits the reaction [Estradiol results in increased expression of BCL2 protein] (PMID 33484789)
- Fulvestrant inhibits the reaction [Estradiol results in increased expression of BCL2 protein] (PMID 10545406, 15870704, 20305694)
- [Hexachlorocyclohexane co-treated with Estradiol] results in increased expression of BCL2 protein (PMID 18174961)
- MIR21 mRNA mutant form promotes the reaction [Estradiol results in increased expression of BCL2 protein] (PMID 23052036)
- MK 2206 inhibits the reaction [Estradiol results in increased expression of BCL2 protein] (PMID 34724321)
- RTKI cpd inhibits the reaction [Estradiol results in increased expression of BCL2 protein] (PMID 34724321)
- Tamoxifen inhibits the reaction [Estradiol results in increased expression of BCL2 mRNA] (PMID 16051634)
- Tamoxifen inhibits the reaction [Estradiol results in increased expression of BCL2 protein] (PMID 20305694)
- TXNIP protein inhibits the reaction [Estradiol inhibits the reaction [amyloid beta-protein (1-42) results in decreased expression of BCL2 protein]] (PMID 34318539)
- EGF protein promotes the reaction [Estradiol results in decreased expression of BCL2L1 mRNA] (PMID 24758408)
- [Estradiol co-treated with Bucladesine co-treated with Medroxyprogesterone Acetate] results in increased expression of BCL2L13 mRNA (PMID 20823114)
- Estradiol inhibits the reaction [Fulvestrant results in increased expression of BCL2L2 mRNA] (PMID 31646340)
- Fulvestrant inhibits the reaction [Estradiol results in increased expression of BCL2L2 mRNA] (PMID 31646340)
- [Estradiol co-treated with TGFB1 protein] results in decreased expression of BCL6 mRNA (PMID 30165855)
- [Estradiol binds to ESR2 protein] which results in increased expression of BCL7A mRNA (PMID 20404318)
- [Progesterone co-treated with Estradiol] results in decreased expression of BDKRB1 mRNA (PMID 17404688)
- [Estradiol co-treated with Tetrachlorodibenzodioxin] results in decreased expression of BDKRB2 mRNA (PMID 19619570)
- Fulvestrant inhibits the reaction [Estradiol results in decreased expression of BDNF mRNA] (PMID 31646340)
- [Estradiol co-treated with Progesterone] results in decreased expression of BEND6 mRNA (PMID 20660070)
- [Estradiol co-treated with Bucladesine co-treated with Medroxyprogesterone Acetate] results in increased expression of BET1L mRNA (PMID 20823114)
- [Estradiol co-treated with TGFB1 protein] results in decreased expression of BEX2 mRNA (PMID 30165855)
- [Estradiol co-treated with Tetrachlorodibenzodioxin] results in decreased expression of BFSP2 mRNA (PMID 19619570)
- [Estradiol co-treated with ESR1 protein] results in increased expression of BGLAP mRNA (PMID 19347870)
- [Estradiol co-treated with ESR2 protein] results in increased expression of BGLAP mRNA (PMID 19347870)
- Fulvestrant inhibits the reaction [Estradiol results in increased expression of BGLAP mRNA] (PMID 17689939)
- [Estradiol co-treated with TGFB1 protein] results in increased expression of BGN mRNA (PMID 30165855)
- EGF protein inhibits the reaction [Estradiol results in decreased expression of BHLHE40 mRNA] (PMID 24758408)
- [Estradiol co-treated with TGFB1 protein] results in increased expression of BHLHE40 mRNA (PMID 30165855)
- [Estradiol co-treated with Progesterone] results in decreased expression of BHLHE41 mRNA (PMID 20660070)
- [Estradiol co-treated with TGFB1 protein] results in decreased expression of BHLHE41 mRNA (PMID 30165855)
- [Progesterone co-treated with Estradiol] results in decreased expression of BHLHE41 mRNA (PMID 17404688)
- [Estradiol co-treated with Progesterone] results in decreased expression of BIC mRNA (PMID 20660070)
- [Estradiol co-treated with Bucladesine co-treated with Medroxyprogesterone Acetate] results in decreased expression of BICD1 mRNA (PMID 20823114)
- [Estradiol co-treated with Progesterone] results in decreased expression of BICD1 mRNA (PMID 20660070)
- [Estradiol co-treated with TGFB1 protein] results in decreased expression of BICDL2 mRNA (PMID 30165855)
- [Estradiol co-treated with TGFB1 protein] results in decreased expression of BID mRNA (PMID 30165855)
- Estradiol inhibits the reaction [Etoposide results in increased expression of BID mRNA] (PMID 19426747)
- [Estradiol co-treated with EGF protein] results in decreased expression of BIK mRNA (PMID 24758408)
- [Estradiol co-treated with Tetrachlorodibenzodioxin] results in increased expression of BIK mRNA (PMID 19619570)
- [Estradiol co-treated with TGFB1 protein] results in decreased expression of BIK mRNA (PMID 30165855)
- [Estradiol binds to ESR2 protein] which results in increased expression of BIRC3 mRNA (PMID 20404318)
- [Estradiol co-treated with Progesterone] results in increased expression of BIRC3 mRNA (PMID 20660070)
- [Estradiol co-treated with TGFB1 protein] results in decreased expression of BIRC3 mRNA (PMID 30165855)
- 2-(1H-indazol-4-yl)-6-(4-methanesulfonylpiperazin-1-ylmethyl)-4-morpholin-4-ylthieno(3,2-d)pyrimidine inhibits the reaction [Estradiol results in increased expression of BIRC5 protein] (PMID 33484789)
- 2-(1H-indazol-4-yl)-6-(4-methanesulfonylpiperazin-1-ylmethyl)-4-morpholin-4-ylthieno(3,2-d)pyrimidine promotes the reaction [Fulvestrant inhibits the reaction [Estradiol results in increased expression of BIRC5 protein]] (PMID 33484789)
- Estradiol inhibits the reaction [Etoposide results in increased expression of BIRC5 mRNA] (PMID 19426747)
- Fulvestrant inhibits the reaction [Estradiol results in increased expression of BIRC5 protein] (PMID 33484789)
- Fulvestrant promotes the reaction [2-(1H-indazol-4-yl)-6-(4-methanesulfonylpiperazin-1-ylmethyl)-4-morpholin-4-ylthieno(3,2-d)pyrimidine inhibits the reaction [Estradiol results in increased expression of BIRC5 protein]] (PMID 33484789)
- [Estradiol co-treated with TGFB1 protein] results in decreased expression of BKGD mRNA (PMID 30165855)
- EGF protein inhibits the reaction [Estradiol results in increased expression of BLM mRNA] (PMID 24758408)
- [Estradiol co-treated with Progesterone] results in decreased expression of BLM mRNA (PMID 21453500)
- Fulvestrant inhibits the reaction [Estradiol results in increased expression of BLM mRNA] (PMID 17268063)
- [Estradiol co-treated with EGF protein] results in decreased expression of BLNK mRNA (PMID 24758408)
- [Estradiol co-treated with Tetrachlorodibenzodioxin] results in increased expression of BLNK mRNA (PMID 19619570)
- [Estradiol co-treated with TGFB1 protein] results in decreased expression of BLNK mRNA (PMID 30165855)
- Estradiol promotes the reaction [ESR1 protein binds to BLOC1S1 protein] (PMID 29389661, 32088792)
- [Estradiol co-treated with TGFB1 protein] results in decreased expression of BLTP3A mRNA (PMID 30165855)
- [Estradiol co-treated with Tetrachlorodibenzodioxin] results in decreased expression of BMERB1 mRNA (PMID 19619570)
- [Estradiol co-treated with TGFB1 protein] results in increased expression of BMERB1 mRNA (PMID 30165855)
- [Progesterone co-treated with Estradiol] results in decreased expression of BMERB1 mRNA (PMID 17404688)
- [Estradiol binds to ESR2 protein] which results in decreased expression of BMF mRNA (PMID 20404318)
- [Estradiol co-treated with EGF protein] results in decreased expression of BMF mRNA (PMID 24758408)
- [Estradiol co-treated with TGFB1 protein] results in increased expression of BMF mRNA (PMID 30165855)
- [Estradiol co-treated with TGFB1 protein] results in increased expression of BMP1 mRNA (PMID 30165855)
- [BMP15 protein co-treated with GDF9 protein] promotes the reaction [FGF8 protein inhibits the reaction [FSHB protein results in increased abundance of Estradiol]] (PMID 22366471)
- 4-(2-aminoethyl)benzenesulfonylfluoride inhibits the reaction [[Estradiol co-treated with Progesterone] results in decreased expression of BMP2 mRNA] (PMID 20660070)
- BMP2 protein results in increased abundance of Estradiol (PMID 23313114)
- [Estradiol co-treated with Progesterone] results in decreased expression of BMP2 mRNA (PMID 20660070)
- N-(2(R)-2-(hydroxamidocarbonylmethyl)-4-methylpentanoyl)-L-tryptophan methylamide inhibits the reaction [[Estradiol co-treated with Progesterone] results in decreased expression of BMP2 mRNA] (PMID 20660070)
- [Estradiol binds to ESR2 protein] which results in increased expression of BMP4 mRNA (PMID 20404318)
- [Estradiol co-treated with EGF protein] results in increased expression of BMP6 mRNA (PMID 24758408)
- [Estradiol co-treated with Progesterone] results in decreased expression of BMP6 mRNA (PMID 20660070)
- BMP7 protein inhibits the reaction [[Estradiol co-treated with Progesterone] results in increased expression of IGFBP1 mRNA] (PMID 20085912)
- BMP7 protein inhibits the reaction [[Estradiol co-treated with Progesterone] results in increased secretion of IGFBP1 protein] (PMID 20085912)
- EGF protein inhibits the reaction [Estradiol results in decreased expression of BMP7 mRNA] (PMID 24758408)
- [Estradiol co-treated with Progesterone] results in decreased expression of BMP7 mRNA (PMID 20085912)
- [Estradiol co-treated with Tetrachlorodibenzodioxin] results in decreased expression of BMP7 mRNA (PMID 19619570)
- [Estradiol co-treated with TGFB1 protein] results in increased expression of BMP8A mRNA (PMID 30165855)
- [Estradiol co-treated with TGFB1 protein] results in decreased expression of BMP8B mRNA (PMID 30165855)
- EGF protein inhibits the reaction [Estradiol results in decreased expression of BMPR1B mRNA] (PMID 24758408)
- [Estradiol co-treated with TGFB1 protein] results in increased expression of BMPR2 mRNA (PMID 30165855)
- [Estradiol co-treated with Norethindrone Acetate] results in increased expression of BMX mRNA (PMID 22217510)
- [Estradiol co-treated with TGFB1 protein] results in increased expression of BOC mRNA (PMID 30165855)
- [Estradiol co-treated with Progesterone] results in decreased expression of BPGM mRNA (PMID 20660070)
- [Estradiol co-treated with Tetrachlorodibenzodioxin] results in increased expression of BPIFA1 mRNA (PMID 19619570)
- [Estradiol binds to ESR2 protein] which results in increased expression of BPIFB1 mRNA (PMID 20404318)
- 2,2',3',4,4',5-hexachlorobiphenyl inhibits the reaction [Estradiol results in increased expression of BRCA1 mRNA] (PMID 12473173)
- 2-(2-amino-3-methoxyphenyl)-4H-1-benzopyran-4-one inhibits the reaction [Estradiol results in increased expression of BRCA1 mRNA] (PMID 20206645)
- 2,4,5,2',4',5'-hexachlorobiphenyl inhibits the reaction [Estradiol results in increased expression of BRCA1 mRNA] (PMID 12473173)
- 3'-methoxy-4'-nitroflavone inhibits the reaction [Estradiol results in increased expression of BRCA1 mRNA] (PMID 16489025)
- alpha-naphthoflavone inhibits the reaction [Estradiol results in increased expression of BRCA1 mRNA] (PMID 16489025)
- Benzo(a)pyrene inhibits the reaction [Estradiol results in increased expression of BRCA1 mRNA] (PMID 16489025)
